RPL23AP97 (Homo sapiens): relations recorded in Comparative Toxicogenomics Database

RPL23AP97 is affected by S-(1,2-dichlorovinyl)-L-cysteine [PMID 35811015].